# Molindone
KEGG drug group DG00891

Class:
* Neuropsychiatric agent
* DG01478  Dopamine antagonist
* DG01474  Dopamine D2-receptor antagonist

Members:
* D08226  Molindone (INN)
* D00796  Molindone hydrochloride (USP)  <US>

Comment:
* ATC code: N05AE02
